A KEGG ortholog group

[Reactions catalysed]
(2E,6E)-Farnesol + CTP <=> trans,trans-Farnesyl phosphate + CDP (R09849)

[Pathways]
Terpenoid backbone biosynthesis (map00900)
Biosynthesis of secondary metabolites (map01110)

[Functional classification]
Enzymes > 2. Transferases > 2.7  Transferring phosphorus-containing groups > 2.7.1  Phosphotransferases with an alcohol group as acceptor > 2.7.1.216  this ortholog

Name of this ortholog: farnesol kinase
KEGG ortholog K15892
Symbol: FOLK
EC: 2.7.1.216

[Genes in model organisms]
Arabidopsis thaliana (thale cress): FOLK
Oryza sativa japonica (Japanese rice): 4327435, 4349551, 4351259

[Cross-references]
GO: 0052669

[References]
Fitzpatrick AH et al. Farnesol kinase is involved in farnesol metabolism, ABA signaling and flower development in Arabidopsis. Plant J 66:1078-88 (2011) doi:10.1111/j.1365-313X.2011.04572.x
